Pathway: coenzyme A biosynthesis
Organism: Coxiella burnetii (strain CbuG_Q212) (Coxiella burnetii (strain Q212))

Class: Cofactor biosynthesis

Sub-pathway: CoA from (R)-pantothenate
Step 1 of 5: Pantothenate kinase, gene coaA (CbuG_1807), UniProt B6J2J7, EC 2.7.1.33
  (R)-pantothenate + ATP = (R)-4'-phosphopantothenate + ADP + H(+) [RHEA:16373]
  Location: Cytoplasm
  Evidence for the pathway: by sequence model
Step 4 of 5: Phosphopantetheine adenylyltransferase, gene coaD (CbuG_1718), UniProt B6J216, EC 2.7.7.3
  (R)-4'-phosphopantetheine + ATP + H(+) = 3'-dephospho-CoA + diphosphate [RHEA:19801]
  Cofactors: Mg(2+)
  Location: Cytoplasm
  Function: Reversibly transfers an adenylyl group from ATP to 4'-phosphopantetheine, yielding dephospho-CoA (dPCoA) and pyrophosphate.
  Evidence for the pathway: by sequence model
